Synthesis and degradation of ketone bodies in an organism that the file does not name
Subsystem of OptFlux repository model iMF721, a genome-scale metabolic model of an organism that the file does not name. It holds 3 reactions and 6 genes.
The model file names no subsystems; reactions are grouped by the subsystem or pathway that their identifiers have in BiGG, VMH, KEGG or MetaCyc, so a group may be only a fragment of its pathway.

1. (R)-3-Hydroxybutanoate:NAD+ oxidoreductase, EC 1.1.1.30
   NAD + (R)-3-Hydroxybutanoate <-> NADH + H+ + Acetoacetate  (cytosol)
   Genes: PSHAa2944

2. Succinyl-CoA:3-oxo-acid CoA-transferase, EC 2.8.3.5
   Succinyl-CoA + Acetoacetate <-> Succinate + Acetoacetyl-CoA  (cytosol)
   Genes: (PSHAa1446 and PSHAa1447) or (PSHAa2943 and PSHAa2942)

3. (S)-3-Hydroxy-3-methylglutaryl-CoA acetoacetate-lyase, EC 4.1.3.4
   HMG-CoA <-> Acetyl-CoA + Acetoacetate  (cytosol)
   Genes: PSHAa1448